Relations of Homo sapiens PRPF3 in PhosphoSitePlus, through Pathway Commons

PRPF3 has its phosphorylation controlled by CDK2 [PMID 16964243, 18669648, 18847512, 19413330, 20068231, 20860994 and 8 more]; CHEK1 [PMID 21712546, 21851590]; CSNK2A1 [PMID 17932117].